Heptachlor
Alligator mississippiensis, Comparative Toxicogenomics Database, MeSH D006533

Heptachlor binds to protein:
- ESR1 (PMID 12505301)

Interactions in context:
- Heptachlor inhibits the reaction [Estradiol binds to ESR1 protein] (PMID 12505301)
